Regulon: HrcA regulon
Species: Burkholderia xenovorans LB400
Database: RegPrecise 3
Biological process: Heat shock response
Effector: Heat shock
Regulator family: HrcA
Regulator locus tag: Bxe_A3966
Regulog: HrcA - Burkholderia
Regulator type: Transcription factor
Regulation mode: repressor
Size: 3 genes in 2 operons
Method: comparative genomics reconstruction; positions are relative to the first gene's start codon

Regulated operons:
- groS-groL. Site: TTAGCACTCGCTGCACGAGAGTGCTAA at -99 (score 7.9). Genes: groS (Bxe_A3816): Heat shock protein 60 family co-chaperone GroES; groL (Bxe_A3815): Heat shock protein 60 family chaperone GroEL.
- rpoH. Site: TTAGCACTCGGCAAATCAGAGTGCTAA at -100 (score 7). Genes: rpoH (Bxe_A4146): Heat shock response RNA polymerase sigma factor RpoH (Sigma 32).
